Organism: Homo sapiens

Regulation collected from pathway and interaction resources:
AR (Androgen receptor) regulates transcription of [this gene product] [HTRIdb; PMID 20610535]

Intercellular roles and location: intracellular, ion channel, plasma membrane, transmembrane, transmembrane predicted, transporter

Target: STOML1
Identifier: Q9UBI4
Protein name: Stomatin-like protein 1